Reaction: NADP+ + 1-Alkyl-sn-glycero-3-phosphate <-> H+ + NADPH + O-Alkylglycerone phosphate (SABIO-RK)